N(7)-methylguanine-tRNA biosynthesis in Drosophila yakuba (Fruit fly)

Class: tRNA modification

Member: tRNA (guanine-N(7)-)-methyltransferase, gene GE16980, UniProt B4Q1B6, EC 2.1.1.33
  guanosine(46) in tRNA + S-adenosyl-L-methionine = N(7)-methylguanosine(46) in tRNA + S-adenosyl-L-homocysteine [RHEA:42708]
  Location: Nucleus
  Evidence for the pathway: by sequence model
Member: tRNA (guanine-N(7)-)-methyltransferase non-catalytic subunit wuho, gene wuho, UniProt B4PYR0
  Location: Nucleus. Cytoplasm
  Function: Required for the Mettl1-dependent formation of N(7)-methylguanine at position 46 (m7G46) in tRNA (By similarity). In the Mettl1-wuho methyltransferase complex, it is required to stabilize and induce conformational changes of the catalytic subunit (By similarity). Required for binding of nanos mRNA and repression of translation by the mei-P26-bgcn-bam-sxl complex. May cooperate with mei-P26 and nanos to derepress the BMP signaling pathway. May cooperate with mei-P26 to suppress expression of a subset of microRNAs. May cooperate with mei-P26 to regulate bam expression levels in germline cells during gametogenesis. Required to promote mitosis to meiosis transition during gametogenesis. May regulate germline cell division in part by regulating ribosome biogenesis (By similarity).
  Evidence for the pathway: by sequence model
